Organism: Homo sapiens
Source: kinase.com, family

Members (4):
IRAK1, IRAK2, IRAK3, IRAK4

Category: IRAK